Ckap2l mouse PMID:24260314
GO-CAM causal activity model. Organism: Mus musculus.

Activities:
1. activity of Ckap2l [direct assay: PMID 24260314]
   is causally upstream of or within cell division [direct assay: PMID 24260314]

2. activity of Ckap2l [direct assay: PMID 24260314]
   occurs in: neural progenitor cell [PMID 24260314]

3. activity of Ckap2l [direct assay: PMID 24260314]
   occurs in: mitotic spindle [PMID 24260314]

4. activity of Ckap2l [direct assay: PMID 24260314]
   is causally upstream of or within negative regulation of microtubule depolymerization [direct assay: PMID 24260314]

5. activity of Ckap2l [direct assay: PMID 24260314]
   is causally upstream of or within spindle assembly [direct assay: PMID 24260314]

6. activity of Ckap2l [direct assay: PMID 24260314]
   is causally upstream of or within regulation of cell cycle [direct assay: PMID 24260314]

7. activity of Ckap2l [direct assay: PMID 24260314]
   is causally upstream of or within neural precursor cell proliferation [direct assay: PMID 24260314]

8. activity of Ckap2l [direct assay: PMID 24260314]
   is causally upstream of or within neuroblast division in subventricular zone [direct assay: PMID 24260314]

9. activity of Ckap2l [mutant phenotype: PMID 24260314]
   is causally upstream of or within mitotic spindle assembly [mutant phenotype: PMID 24260314]

10. activity of Ckap2l [mutant phenotype: PMID 24260314]
   is causally upstream of or within chromosome segregation [mutant phenotype: PMID 24260314]

Gene products: Ckap2l